L-histidine degradation into L-glutamate in Xanthomonas campestris pv. campestris (strain 8004)

Class: Amino-acid degradation

Sub-pathway: N-formimidoyl-L-glutamate from L-histidine
Step 1 of 3: Histidine ammonia-lyase, gene hutH (XC_2655), UniProt Q4UTB9, EC 4.3.1.3
  L-histidine = trans-urocanate + NH4(+) [RHEA:21232]
  Location: Cytoplasm
  Evidence for the pathway: by sequence model
Step 3 of 3: Imidazolonepropionase, gene hutI (XC_2653), UniProt Q4UTC0, EC 3.5.2.7
  4-imidazolone-5-propanoate + H2O = N-formimidoyl-L-glutamate [RHEA:23660]
  Cofactors: Zn(2+), Fe(3+)
  Location: Cytoplasm
  Evidence for the pathway: by sequence model
